MNXR178997: TRANS-RXNAVI-26732.ce.brachyexp.RIBITOL_RIBITOL

Reaction: ribitol [side 1] + H(+) [side 1] + ADP [side 1] + phosphate [side 1] = ribitol [side 2] + ATP [side 1] + H2O [side 1]
Mass and charge balanced. Transport between compartments.
Compounds:
- ribitol (MNXM1820; chebi:15963), C5H12O5, charge 0, SMILES OC[C@@H](O)[C@@H](O)[C@@H](O)CO
- H(+) (MNXM1; mnx:PROTON), H, charge 1, SMILES [H+]
- ADP (MNXM40333; chebi:456216), C10H12N5O10P2, charge -3, SMILES NC1=NC=NC2=C1N=CN2[C@@H]1O[C@H](COP(=O)([O-])OP(=O)([O-])[O-])[C@@H](O)[C@H]1O
- phosphate (MNXM9; chebi:43474), HO4P, charge -2, SMILES [H]OP(=O)([O-])[O-]
- ATP (MNXM3; chebi:30616), C10H12N5O13P3, charge -4, SMILES NC1=NC=NC2=C1N=CN2[C@@H]1O[C@H](COP(=O)([O-])OP(=O)([O-])OP(=O)([O-])[O-])[C@@H](O)[C@H]1O
- H2O (WATER; mnx:WATER), H2O, charge 0, SMILES [H]O[H]

The same reaction in each source database:
- ModelSEED rxn29777 (TRANS-RXNAVI-26732.ce.brachyexp.RIBITOL_RIBITOL): H2O [inside] + ATP [inside] + Ribitol [outside] = ADP [inside] + Phosphate [inside] + H+ [inside] + Ribitol [inside]
